Transferred to 2.2.1.6
EC 4.1.3.18
Class: Lyases > Carbon-carbon lyases > Oxo-acid-lyases

[Comment]
  Transferred entry: acetolactate synthase. Now EC 2.2.1.6, acetolactate synthase

[History]
  EC 4.1.3.18 created 1972, deleted 2002
